# spermidine dehydrogenase, SpdH spermidine dehydrogenase, SpdH (spdH, PA3713); also called spdH

Organism: Pseudomonas aeruginosa PAO1
Location: Cytoplasmic Membrane